Possible Homo sapiens genes, matched automatically to the figure's text: NUP98, RAE1, STAT1, IRF3, SRP54, SRP19, NXF1

Caption: Broad modulation of host cell responses that impair innate immune functions. SARS-CoV-2 mediates host shutoff through the inhibition of messenger RNA (mRNA) translation. Translation of viral RNA (vRNA) is favored in infected cells. Additional inhibition of antiviral responses is due to deficits in RNA maturation. SARS-CoV-2 gene products block the splicing of host RNA. Similarly, the nuclear trafficking of transcription factors involved in the induction and response to interferon (IFN) and IFN-stimulated genes (ISGs) is impaired. Sequestration of subunits of the nuclear pore complex, RAE1 and NUP68 prevent the nuclear import of transcription factors, IRF3 and STAT1. Blockade of nuclear export of IFN and ISG mRNA inhibits antiviral immunity. This can be partly achieved by inhibition of the nuclear RNA export factor 1 (NFX1). Lastly, SARS-CoV-2 blocks the trafficking of proteins through the secretory pathway by inhibiting structural components of the Signal Recognition Particle (SRP). Created with BioRender.com.
Paper: Mechanisms of Antiviral Immune Evasion of SARS-CoV-2. Daniel K. Beyer, et al. J Mol Biol. 2022 Mar 30;434(6):167265-167265. PMC8457632, F2
Pathway figure: Antiviral Immune Evasion of SARS-CoV-2
